hsa-miR-6774-5p
Homo sapiens, miRTarBase

Content: experimentally tested microRNA to target interactions; genes are those of the organism named

Weak evidence from HITS-CLIP, PMID 19536157 (7):
MIDN CIAO1 SLC30A10 NUP42 APBA1 CUL4A BASP1

Weak evidence from HITS-CLIP, PMID 23313552 (4):
B4GALT1 IGF1R MNT TBC1D13

Weak evidence from HITS-CLIP, PMID 23824327 (20):
- TIMELESS (timeless circadian regulator)
- PRR11 (proline rich 11)
- NCS1 (neuronal calcium sensor 1)
- LAX1 (lymphocyte transmembrane adaptor 1)
- NUP93 (nucleoporin 93)
- LINC00632 (long independently transcribed non-coding RNA 632)
- SACK1D (scaffolding CK1 anchoring protein D)
- TRPM7 (transient receptor potential cation channel subfamily M member 7)
- EPB41 (erythrocyte membrane protein band 4.1)
- RAP2B (RAP2B, member of RAS oncogene family)
- HTRA1 (HtrA serine peptidase 1)
- DRAXIN (dorsal inhibitory axon guidance protein)
- HM13 (histocompatibility minor 13)
- ELAVL3 (ELAV like RNA binding protein 3)
- ZKSCAN3 (zinc finger with KRAB and SCAN domains 3)
- CHST3 (carbohydrate sulfotransferase 3)
- ZNF490 (zinc finger protein 490)
- SLC1A5 (solute carrier family 1 member 5)
- SERPING1 (serpin family G member 1)
- NAA15 (N-alpha-acetyltransferase 15, NatA auxiliary subunit)

Weak evidence from HITS-CLIP, PMID 27418678 (1):
PCNP

Weak evidence from HITS-CLIP, PMID 28735896 (1):
- KREMEN1 (kringle containing transmembrane protein 1)

Weak evidence from PAR-CLIP, PMID 20371350 (2):
- AP3S2 (adaptor related protein complex 3 subunit sigma 2)
- ARPIN-AP3S2 (ARPIN-AP3S2 readthrough)

Weak evidence from PAR-CLIP, PMID 21572407 (2):
IFNAR2, CNNM2

Weak evidence from PAR-CLIP, PMID 22012620 (5):
MTRNR2L10, MTRNR2L11, MTRNR2L3, MTRNR2L7, POF1B

Weak evidence from PAR-CLIP, PMID 22100165 (1):
- GTPBP4 (GTP binding protein 4)

Weak evidence from PAR-CLIP, PMID 22291592 (1):
- SEMA7A (semaphorin 7A (JohnMiltonHagen blood group))

Weak evidence from PAR-CLIP, PMID 23592263 (9):
- CELF1 (CUGBP Elav-like family member 1)
- MTFMT (mitochondrial methionyl-tRNA formyltransferase)
- SIX5 (SIX homeobox 5)
- KLHL28 (kelch like family member 28)
- SNRPD3 (small nuclear ribonucleoprotein D3 polypeptide)
- MARK2 (microtubule affinity regulating kinase 2)
- CACNA2D2 (calcium voltage-gated channel auxiliary subunit alpha2delta 2)
- SUMF2 (sulfatase modifying factor 2)
- MCRIP1 (MAPK regulated corepressor interacting protein 1)

Weak evidence from PAR-CLIP, PMID 24398324 (2):
- GIGYF1 (GRB10 interacting GYF protein 1)
- USP14 (ubiquitin specific peptidase 14)

Weak evidence from PAR-CLIP, PMID 26701625 (13):
- AKT1S1 (AKT1 substrate 1)
- ARHGDIA (Rho GDP dissociation inhibitor alpha)
- CRCP (CGRP receptor component)
- EHD2 (EH domain containing 2)
- EMC10 (ER membrane protein complex subunit 10)
- LASP1 (LIM and SH3 protein 1)
- MAP2K7 (mitogen-activated protein kinase kinase 7)
- MAP3K3 (mitogen-activated protein kinase kinase kinase 3)
- MLF2 (myeloid leukemia factor 2)
- NPTXR (neuronal pentraxin receptor)
- S100A16 (S100 calcium binding protein A16)
- SFN (stratifin)
- TMEM51 (transmembrane protein 51)

Weak evidence from PAR-CLIP, PMID 27292025 (1):
PAICS
